RPL27AP (Homo sapiens): relations recorded in Comparative Toxicogenomics Database

RPL27AP is affected by aristolochic acid A [PMID 33212167].